Fur regulon
Sphingopyxis alaskensis RB2256, RegPrecise 3

Biological process: Iron homeostasis
Effector: Iron ion, (Fe2+)
Regulator family: FUR
Regulator locus tag: Sala_2066
Regulog: Fur - Sphingomonadales
Regulator type: Transcription factor
Regulation mode: repressor (activator)
Size: 17 genes in 10 operons
Method: comparative genomics reconstruction; positions are relative to the first gene's start codon

Regulated operons:
- omp1. Site: GTTGCAATTCGCTCGCATT at 52 (score 5). Genes: omp1 (Sala_2091): TonB-dependent siderophore receptor.
- bfr. Sites: ACTGCGAACCAGTCGCATC at -353 (score 5.2); GTTGCGAATCTGTCGCACT at -328 (score 4.9); GTTGAGAAGGATTCGCACA at -292 (score 4.7). Genes: bfr (Sala_0588): Bacterioferritin.
- omp2. Site: AATGCAACTAATTCGCATT at -62 (score 5.2). Genes: omp2 (Sala_0947): TonB-dependent siderophore receptor.
- Sala_0587. Site: ATTGCGATTAATTCTCAAT at -144 (score 5.5). Genes: Sala_0587: Hypothetical protein.
- hemA-Sala_1205. Site: ACTGCGAATCGTTCGCACT at -117 (score 5.5). Genes: hemA (Sala_1206): 5-aminolevulinate synthase (EC 2.3.1.37); Sala_1205: Putative nitroreductase.
- sufS-fdx. Site: TTTGCGAATTGTTCGCAAT at -36 (score 5.8). Genes: sufS (Sala_0794): Cysteine desulfurase (EC 2.8.1.7); fdx (Sala_0795): Ferredoxin, 2Fe-2S.
- iscR-sufB-Sala_0673-Sala_0672-sufC. Site: GTTAAGAATCGTTCGCAAC at -34 (score 5.2). Genes: iscR (Sala_0675): Iron-sulfur cluster regulator IscR; sufB (Sala_0674): Iron-sulfur cluster assembly protein SufB; Sala_0673: DNA methylase, putative; Sala_0672: Acetyltransferase, GNAT family; sufC (Sala_0671): Iron-sulfur cluster assembly ATPase protein SufC.
- feoA-feoB. Site: ATTGATAATCGCTCGCAAA at -27 (score 5). Genes: feoA (Sala_2986): Ferrous iron transport protein A; feoB (Sala_2987): Ferrous iron transport protein B.
- mdh. Site: ATTGCGAACTAATAGCAAA at -173 (score 5.1). Genes: mdh (Sala_2230): Malate dehydrogenase (EC 1.1.1.37).
- fpr. Site: ATTGCAAATGAGTTGCACT at -190 (score 5). Genes: fpr (Sala_1032): Ferredoxin-NADP reductase.
